Xyloglucans-Xylose (cpd28361) in ModelSEED biochemistry

formula C39H64O33R2, charge 0; SMILES *O[C@@H]1O[C@H](CO)[C@@H](O[C@@H]2O[C@H](CO[C@H]3OC[C@@H](O)[C@H](O)[C@H]3O)[C@@H](O[C@@H]3O[C@H](CO[C@H]4OC[C@@H](O)[C@H](O)[C@H]4O)[C@@H](O[C@@H]4O[C@H](CO[C@H]5OC[C@@H](O)[C@H](O)[C@H]5O)[C@@H](O*)[C@H](O)[C@H]4O)[C@H](O)[C@H]3O)[C@H](O)[C@H]2O)[C@H](O)[C@H]1O

Synonyms: a xylose-only xyloglucan; an XXXG xylogulcan

MetaCyc Xyloglucans-Xylose

Formed in:
- 2 UDP-xylose + GXGG-Xyloglucans <=> 2 UDP + 2 H+ + Xyloglucans-Xylose (rxn22881, EC 2.4.2.39)
Consumed in:
- UDP-galactose + Xyloglucans-Xylose <=> UDP + Xyloglucans-Galactose-2 (rxn22882)
- UDP-galactose + Xyloglucans-Xylose <=> UDP + Xyloglucans-Galactose-3 (rxn25587)
- UDP-galactose + Xyloglucans-Xylose <=> UDP + Xyloglucans-Galactose (rxn38478)
- Xyloglucans-Xylose + UDP-D-galactopyranose <=> UDP + Xyloglucans-Galactose-3 (rxn44036)
- Xyloglucans-Xylose + UDP-D-galactopyranose <=> UDP + Xyloglucans-Galactose-2 (rxn47951)